Pathway figure: Autophagy in cigarette smoke-induced chronic obstructive pulmonary disease
Paper: Autophagy in cigarette smoke-induced chronic obstructive pulmonary disease. Stefan W Ryter, et al. Expert Rev Respir Med. ;4(5):573-584. PMC3081520, F2
Candidate Homo sapiens genes, from OCR of the figure and alias matching: LAMP2, ATG5, ALG12, BECN1, ATG14, MTOR
Candidate Mus musculus genes, from OCR of the figure and alias matching: Lamp2, Atg5, Alg12, Becn1, Rab7, Atg14, Ulk1, Mtor

Caption: Beclin 1 in complex with class III PI3K and Atg14 acts as a major positive regulator of autophagy. The rapamycin-sensitive mTOR/class I PI3K pathway, which is sensitive to cellular nutrient status, acts as a negative regulator of autophagy. Consequently, rapamycin acts as an activator of the autophagy pathway. Autophagy can be inhibited by molecules targeting the class III PI3K, including wortmannin, and 3-MA. Wortmannin can also inhibit the class-I PI3K associated with mTOR signaling. siRNA strategies targeting autophagic proteins can be used to inhibit autophagy at several steps, as indicated on the diagram. Autophagosome–lysosome fusion can be inhibited by bafilomycin A1. Lysosomal turnover of LC3B can be inhibited by protease inhibitors such as leupeptin.3-MA: 3-methyladenine; LAMP2: Lysosomal-associated membrane protein 2; ULK1: Mammalian uncoordinated 51-like protein kinase-1.
